# Actisomide (USAN/INN)
KEGG drug D02762

Properties:
* Formula: C23H35N3O
* Exact mass: 369.2780
* Mol weight: 369.54

Efficacy:
* Antiarrhythmic, Cardiac depressant, Sodium channel blocker

Targets:
* SCN1A
* SCN2A
* SCN3A
* SCN4A
* SCN5A
* SCN8A
* SCN9A
* SCN10A
* SCN11A

Pathways of the targets:
* Adrenergic signaling in cardiomyocytes (hsa04261)
* Dopaminergic synapse (hsa04728)

Classification:
* Target-based classification of drugs > Ion channels > Voltage-gated ion channels > Sodium channels > SCN1A
* Target-based classification of drugs > Ion channels > Voltage-gated ion channels > Sodium channels > SCN2A
* Target-based classification of drugs > Ion channels > Voltage-gated ion channels > Sodium channels > SCN3A
* Target-based classification of drugs > Ion channels > Voltage-gated ion channels > Sodium channels > SCN4A
* Target-based classification of drugs > Ion channels > Voltage-gated ion channels > Sodium channels > SCN5A
* Target-based classification of drugs > Ion channels > Voltage-gated ion channels > Sodium channels > SCN8A
* Target-based classification of drugs > Ion channels > Voltage-gated ion channels > Sodium channels > SCN9A
* Target-based classification of drugs > Ion channels > Voltage-gated ion channels > Sodium channels > SCN10A
* Target-based classification of drugs > Ion channels > Voltage-gated ion channels > Sodium channels > SCN11A

Cross-references:
* CAS: 96914-39-5
* PubChem: 17396920
* LigandBox: D02762
* NIKKAJI: J540.519J
